Organism: Paraburkholderia phytofirmans (strain DSM 17436 / LMG 22146 / PsJN) (Burkholderia phytofirmans)

Sub-pathway: CTP from UDP
Step 2 of 2: CTP synthase, gene pyrG (Bphyt_2562), UniProt B2SXV1, EC 6.3.4.2
  UTP + L-glutamine + ATP + H2O = CTP + L-glutamate + ADP + phosphate + 2 H(+) [RHEA:26426]
  L-glutamine + H2O = L-glutamate + NH4(+) [RHEA:15889]
  UTP + NH4(+) + ATP = CTP + ADP + phosphate + 2 H(+) [RHEA:16597]
  Regulation: Allosterically activated by GTP, when glutamine is the substrate; GTP has no effect on the reaction when ammonia is the substrate. The allosteric effector GTP functions by stabilizing the protein conformation that binds the tetrahedral intermediate(s) formed during glutamine hydrolysis. Inhibited by the product CTP, via allosteric rather than competitive inhibition.
  Function: Catalyzes the ATP-dependent amination of UTP to CTP with either L-glutamine or ammonia as the source of nitrogen. Regulates intracellular CTP levels through interactions with the four ribonucleotide triphosphates.
  Evidence for the pathway: by sequence model

Pathway: CTP biosynthesis via de novo pathway (pyrimidine metabolism) in Paraburkholderia phytofirmans (strain DSM 17436 / LMG 22146 / PsJN) (Burkholderia phytofirmans).
